Reaction: 2 NADH (MNXM10) + (-)-epicatechin (MNXM1371117) = cyanidin (MNXM1372542) + 2 NAD(+) (MNXM8)
Not balanced or not checked.
Compounds:
- NADH (MNXM10; chebi:57945), C21H27N7O14P2, charge -2, SMILES NC(=O)C1=CN([C@@H]2O[C@H](COP(=O)([O-])OP(=O)([O-])OC[C@H]3O[C@@H](N4C=NC5=C4N=CN=C5N)[C@H](O)[C@@H]3O)[C@@H](O)[C@H]2O)C=CC1
- (-)-epicatechin (MNXM1371117; chebi:90), C15H14O6, charge 0, SMILES OC1=CC2=C(C[C@@H](O)[C@@H](C3=CC(O)=C(O)C=C3)O2)C(O)=C1
- cyanidin (MNXM1372542; chebi:71682), C15H9O6, charge -1, SMILES [O-]C1=CC(O)=CC2=[O+]C(C3=CC(O)=C(O)C=C3)=C([O-])C=C12
- NAD(+) (MNXM8; chebi:57540), C21H26N7O14P2, charge -1, SMILES NC(=O)C1=CC=C[N+]([C@@H]2O[C@H](COP(=O)([O-])OP(=O)([O-])OC[C@H]3O[C@@H](N4C=NC5=C4N=CN=C5N)[C@H](O)[C@@H]3O)[C@@H](O)[C@H]2O)=C1

The same reaction in each source database:
- SABIO-RK: 2 NAD+ + Cyanidin = 2 NADH + H+ + (-)-Epicatechin

Names: anthocyanidin reductase [(2R,3R)-flavan-3-ol-forming]
EC numbers: 1.3.1.77 (anthocyanidin reductase [(2R,3R)-flavan-3-ol-forming])
Source identifiers: SABIO-RK 8083
MetaNetX MNXR141776
